Mitochondria-Centric Review of Polyphenol Bioactivity in Cancer Models
Mitochondria-Centric Review of Polyphenol Bioactivity in Cancer Models. Jan F. Stevens, et al. Antioxid Redox Signal. 2018 Dec 1;29(16):1589-1611. PMC6207154, F6

Antioxidant mechanisms of polyphenols. () Hydrogen donation to a radical species R• to form RH (A), electron donation to a radical species R•(B), () transition metal chelation, () induction of the antioxidant Keap1 - Nrf2 pathway by Michael-type attack of Keap1 sulfhydryl groups at electrophilic moieties in polyphenol-derived quinones and, as shown, chalcone-type flavonoids. Keap1, Kelch-like ECH-associated protein 1; Nrf2, nuclear factor (erythroid-derived 2)-like 2. To see this illustration in color, the reader is referred to the web version of this article at www.liebertpub.com/ars

Possible Homo sapiens genes, matched automatically to the figure's text: MT2A, MTNR1B, TMPRSS6, KEAP1, DAXX, PTTG1, EXOSC7, IRF2BPL, GABPA, NFE2L2
